Pathway figure: Perinatal asphyxia and estradiol treatment in the IGF-1R signaling pathway
Paper: Estradiol Activates PI3K/Akt/GSK3 Pathway Under Chronic Neurodegenerative Conditions Triggered by Perinatal Asphyxia. G. Ezequiel Saraceno, et al. Front Pharmacol. 2018;9:335. PMC5900006, F6
Possible Homo sapiens genes, matched automatically to the figure's text: IGF1R, ESR1, ERAL1, PIK3CA, PIK3CB, PIK3CD, PIK3CG, PIK3R3, PIK3R4, PIK3R5, PIK3R6, PIK3R1, PIK3R2, AKT1, AKT2, AKT3, BCL2, GSK3B, CTNNB1

Caption: Summary of the changes induced by PA and estradiol treatment in the IGF-1R signaling pathway. PA induced a decrease in IGF-1R, PI3K, β catenin, and Bcl2 expression and a decrease in the phosphorylation of Akt and GSK3β in the hippocampus. Estradiol administration to adult rats submitted to PA was able to revert these changes, restoring the protein levels to similar values to those seen in control animals.
